Estradiol (part 32 of 36)
Homo sapiens, Comparative Toxicogenomics Database, MeSH D004958

- ORAI1 protein inhibits the reaction [Estradiol results in decreased apoptotic process], in Ovary, Cell Line, Tumor (PMID 32844545)
- SB 203580 inhibits the reaction [Estradiol results in increased apoptotic process], in Aorta, Muscle, Smooth, Vascular, Cells, Cultured (PMID 12967334)
- TXNIP protein inhibits the reaction [Estradiol inhibits the reaction [amyloid beta-protein (1-42) results in increased apoptotic process]], in Neurons, Cell Line, Tumor (PMID 34318539)
- TXNIP protein inhibits the reaction [Estradiol inhibits the reaction [APP protein results in increased apoptotic process]], in Neurons, Cell Line, Tumor (PMID 34318539)
- Estradiol affects ATP metabolic process, in Embryonic Stem Cells, Myocytes, Cardiac (PMID 34023961)
- Estradiol affects ATP metabolic process, in Ovary, Cell Line, Tumor (PMID 37080528)
- [Estradiol affects ATP metabolic process] which results in increased abundance of Adenosine Triphosphate, in Embryonic Stem Cells, Myocytes, Cardiac (PMID 34023961)
- [Estradiol affects ATP metabolic process] which results in increased abundance of Adenosine Triphosphate, in Ovary, Cell Line, Tumor, Intracellular Space (PMID 37080528)
- Estradiol results in decreased C-5 methylation of cytosine, in Mammary Glands, Human, Cell Line, Tumor (PMID 32105160)
- [Estradiol results in decreased C-5 methylation of cytosine] which results in decreased abundance of 5-hydroxymethylcytosine, in Mammary Glands, Human, Cell Line, Tumor (PMID 32105160)
- 4-(6-bromo-1,3-benzodioxol-5-yl)-3a,4,5,9b-3H-cyclopenta(c)quinoline inhibits the reaction [Estradiol affects calcium ion homeostasis], in Breast, Cell Line, Tumor (PMID 28858478)
- Estradiol affects calcium ion homeostasis, in Breast, Cell Line, Tumor (PMID 28858478)
- Estradiol inhibits the reaction [APP protein modified form affects calcium ion homeostasis], in Hippocampus, Neurons, Cells, Cultured (PMID 12527479)
- 4-(6-bromo-1,3-benzodioxol-5-yl)-3a,4,5,9b-3H-cyclopenta(c)quinoline inhibits the reaction [Estradiol results in increased cAMP biosynthetic process], in Breast, Cell Line, Tumor (PMID 28858478, 29790728)
- Estradiol inhibits the reaction [LHB protein results in increased cAMP biosynthetic process], in Leydig Cells, Cell Line, Tumor (PMID 31212720)
- Estradiol results in increased cAMP biosynthetic process, in MCF-7 Cells (PMID 26253279)
- Estradiol results in increased cAMP biosynthetic process, in Breast, Cell Line, Tumor (PMID 28858478, 29790728)
- [FN1 protein co-treated with Estradiol] results in increased cell adhesion, in Breast, Cell Line, Tumor (PMID 25096985)
- Estradiol results in increased cell chemotaxis, in Neurons, Cell Line, Tumor (PMID 33631300)
- Estradiol results in increased cell chemotaxis, in Ovary, Cell Line, Tumor (PMID 37080528)
- Estradiol affects cell cycle, in Breast, Cell Line, Tumor (PMID 10224229)
- Estradiol results in decreased cell cycle, in Aorta, Muscle, Smooth, Vascular, Cells, Cultured (PMID 12967334)
- Estradiol results in decreased cell cycle, in Prostate, Epithelial Cells, Cell Line (PMID 20945400)
- Melatonin affects the reaction [Estradiol affects cell cycle], in Breast, Cell Line, Tumor (PMID 10224229)
- [Estradiol results in increased susceptibility to Cisplatin] which results in decreased cell cycle G1/S phase transition, in MCF-7 Cells (PMID 28323900)
- [Estradiol results in increased susceptibility to Doxorubicin] which results in decreased cell cycle G1/S phase transition, in MCF-7 Cells (PMID 28323900)
- Estradiol analog results in decreased cell cycle G2/M phase transition, in MCF-7 Cells (PMID 36460128)
- Decitabine inhibits the reaction [[Estradiol results in increased susceptibility to Cisplatin] which results in increased cell death], in MCF-7 Cells (PMID 28323900)
- Decitabine inhibits the reaction [[Estradiol results in increased susceptibility to Doxorubicin] which results in increased cell death], in MCF-7 Cells (PMID 28323900)
- Estradiol inhibits the reaction [APP protein modified form results in increased cell death], in Cerebellar Cortex, Neurons, Cells, Cultured (PMID 15190103)
- [Estradiol results in increased susceptibility to Cisplatin] which results in increased cell death, in MCF-7 Cells (PMID 28323900)
- [Estradiol results in increased susceptibility to Doxorubicin] which results in increased cell death, in MCF-7 Cells (PMID 28323900)
- [irilone co-treated with Estradiol] affects cell death, in MCF-7 Cells (PMID 23982890)
- Tamoxifen inhibits the reaction [Estradiol inhibits the reaction [APP protein modified form results in increased cell death]], in Cerebellar Cortex, Neurons, Cells, Cultured (PMID 15190103)
- trichostatin A inhibits the reaction [[Estradiol results in increased susceptibility to Doxorubicin] which results in increased cell death], in MCF-7 Cells (PMID 28323900)
- Cannabidiol inhibits the reaction [[[[Medroxyprogesterone Acetate co-treated with Cyclic AMP] results in increased cell differentiation] which affects estradiol secretion] which results in increased secretion of Estradiol], in Decidua, Stromal Cells (PMID 31953017)
- Dinoprostone promotes the reaction [[Estradiol co-treated with Medroxyprogesterone Acetate] results in increased cell differentiation], in Endometrium, Stromal Cells (PMID 7506205)
- [Estradiol co-treated with Medroxyprogesterone Acetate] results in increased cell differentiation, in Endometrium, Stromal Cells (PMID 7506205)
- [[[Medroxyprogesterone Acetate co-treated with Cyclic AMP] results in increased cell differentiation] which affects estradiol secretion] which results in increased secretion of Estradiol, in Decidua, Stromal Cells (PMID 31953017)
- Estradiol results in increased cell growth, in Breast, Cell Line, Tumor (PMID 26234195)
- Estradiol results in increased cell growth, in MCF-7 Cells (PMID 17121429)
- Fulvestrant inhibits the reaction [Estradiol results in increased cell growth], in Breast, Cell Line, Tumor (PMID 26234195)
- Fulvestrant inhibits the reaction [perfluorooctane sulfonic acid promotes the reaction [Estradiol results in increased cell growth]], in Breast, Cell Line, Tumor (PMID 26234195)
- Fulvestrant inhibits the reaction [perfluorooctanoic acid promotes the reaction [Estradiol results in increased cell growth]], in Breast, Cell Line, Tumor (PMID 26234195)
- perfluorooctane sulfonic acid promotes the reaction [Estradiol results in increased cell growth], in Breast, Cell Line, Tumor (PMID 26234195)
- perfluorooctanoic acid promotes the reaction [Estradiol results in increased cell growth], in Breast, Cell Line, Tumor (PMID 26234195)
- U 0126 inhibits the reaction [Estradiol results in increased cell growth], in Breast, Cell Line, Tumor (PMID 26234195)
- U 0126 inhibits the reaction [perfluorooctane sulfonic acid promotes the reaction [Estradiol results in increased cell growth]], in Breast, Cell Line, Tumor (PMID 26234195)
- U 0126 inhibits the reaction [perfluorooctanoic acid promotes the reaction [Estradiol results in increased cell growth]], in Breast, Cell Line, Tumor (PMID 26234195)
- 2-(2-amino-3-methoxyphenyl)-4H-1-benzopyran-4-one inhibits the reaction [Estradiol results in increased cell migration], in Ovary, Cell Line, Tumor (PMID 24997338)
- 2-(4-morpholinyl)-8-phenyl-4H-1-benzopyran-4-one inhibits the reaction [Estradiol results in increased cell migration], in Ovary, Cell Line, Tumor (PMID 24997338)
- [6-formylindolo(3,2-b)carbazole co-treated with Estradiol] results in increased cell migration, in MCF-7 Cells (PMID 30779469)
- ESR1 protein affects the reaction [[6-formylindolo(3,2-b)carbazole co-treated with Estradiol] results in increased cell migration], in MCF-7 Cells (PMID 30779469)
- ESR1 protein affects the reaction [Estradiol results in increased cell migration], in MCF-7 Cells (PMID 30779469)
- Estradiol results in decreased cell migration, in Endothelial Progenitor Cells, Cells, Cultured (PMID 26855429)
- Estradiol results in increased cell migration, in MCF-7 Cells (PMID 22388733, 28808208, 30779469)
- Estradiol results in increased cell migration, in Ovary, Cell Line, Tumor (PMID 24997338, 26407941, 32844545)
- Estradiol results in increased cell migration, in Neurons, Cell Line, Tumor (PMID 33631300)
- Fulvestrant inhibits the reaction [Estradiol results in increased cell migration], in Ovary, Cell Line, Tumor (PMID 26407941)
- Genistein inhibits the reaction [Estradiol results in increased cell migration], in Ovary, Cell Line, Tumor (PMID 26407941)
- MMP9 protein affects the reaction [Estradiol results in increased cell migration], in Ovary, Cell Line, Tumor (PMID 24997338)
- ORAI1 protein promotes the reaction [Estradiol results in increased cell migration], in Ovary, Cell Line, Tumor (PMID 32844545)
- 1,2,5,6-dibenzanthracene inhibits the reaction [Estradiol results in increased cell population proliferation], in MCF-7 Cells (PMID 24213142)
- 1-(4-(6-bromobenzo(1,3)dioxol-5-yl)-3a,4,5,9b-tetrahydro-3H-cyclopenta(c)quinolin-8-yl)ethanone inhibits the reaction [Estradiol results in increased cell population proliferation], in MCF-7 Cells (PMID 27026707)
- 2-(1H-indazol-4-yl)-6-(4-methanesulfonylpiperazin-1-ylmethyl)-4-morpholin-4-ylthieno(3,2-d)pyrimidine inhibits the reaction [Estradiol results in increased cell population proliferation], in MCF-7 Cells (PMID 33484789)
- 2-(2-amino-3-methoxyphenyl)-4H-1-benzopyran-4-one inhibits the reaction [IGF1 protein promotes the reaction [Estradiol results in increased cell population proliferation]], in MCF-7 Cells (PMID 17458902)
- 3,4,3',4'-tetrachlorobiphenyl inhibits the reaction [Estradiol results in increased cell population proliferation], in Mammary Glands, Human, Cell Line, Tumor (PMID 15465647)
- 3,4,5,3',4',5'-hexachlorobiphenyl inhibits the reaction [Estradiol results in increased cell population proliferation], in Mammary Glands, Human, Cell Line, Tumor (PMID 15465647)
- 3,4,5,3',4'-pentachlorobiphenyl inhibits the reaction [Estradiol results in increased cell population proliferation], in Mammary Glands, Human, Cell Line, Tumor (PMID 15465647)
- 3-hydroxyflavone inhibits the reaction [IGF1 protein promotes the reaction [Estradiol results in increased cell population proliferation]], in MCF-7 Cells (PMID 17458902)
- 3-methoxyflavone inhibits the reaction [IGF1 protein promotes the reaction [Estradiol results in increased cell population proliferation]], in MCF-7 Cells (PMID 17458902)
- 5-hydroxyflavone inhibits the reaction [IGF1 protein promotes the reaction [Estradiol results in increased cell population proliferation]], in MCF-7 Cells (PMID 17458902)
- 5-methoxyflavone inhibits the reaction [IGF1 protein promotes the reaction [Estradiol results in increased cell population proliferation]], in MCF-7 Cells (PMID 17458902)
- 7-hydroxyflavone inhibits the reaction [IGF1 protein promotes the reaction [Estradiol results in increased cell population proliferation]], in MCF-7 Cells (PMID 17458902)
- 7-methoxyflavone inhibits the reaction [IGF1 protein promotes the reaction [Estradiol results in increased cell population proliferation]], in MCF-7 Cells (PMID 17458902)
- afimoxifene inhibits the reaction [Estradiol results in increased cell population proliferation], in Endometrium, Cell Line, Tumor (PMID 10411295)
- afimoxifene inhibits the reaction [Estradiol results in increased cell population proliferation], in MCF-7 Cells (PMID 24213142, 27581495)
- AG 1879 inhibits the reaction [Estradiol affects cell population proliferation], in Mammary Glands, Human, Cell Line, Tumor (PMID 17186241)
- alpha-naphthoflavone inhibits the reaction [[Particulate Matter analog co-treated with Estradiol] results in decreased cell population proliferation], in MCF-7 Cells (PMID 15253042)
- alpha-naphthoflavone inhibits the reaction [[Vehicle Emissions analog co-treated with Estradiol] results in decreased cell population proliferation], in MCF-7 Cells (PMID 15253042)
- Androstenedione inhibits the reaction [Estradiol results in increased cell population proliferation], in MCF-7 Cells (PMID 24213142)
- Arsenic promotes the reaction [Estradiol results in increased cell population proliferation], in MCF-7 Cells (PMID 33047385)
- baicalein inhibits the reaction [IGF1 protein promotes the reaction [Estradiol results in increased cell population proliferation]], in MCF-7 Cells (PMID 17458902)
- bisphenol A inhibits the reaction [Estradiol results in decreased cell population proliferation], in Testis, Cell Line, Tumor (PMID 19654912)
- Clomiphene inhibits the reaction [Estradiol results in increased cell population proliferation], in MCF-7 Cells (PMID 24213142)
- Curcumin inhibits the reaction [IGF1 protein promotes the reaction [Estradiol results in increased cell population proliferation]], in MCF-7 Cells (PMID 17458902)
- dactolisib inhibits the reaction [Estradiol results in increased cell population proliferation], in MCF-7 Cells (PMID 24758408)
- Decitabine inhibits the reaction [Estradiol results in increased cell population proliferation], in MCF-7 Cells (PMID 22082530)
- ESR1 mutant form inhibits the reaction [Estradiol results in increased cell population proliferation], in MCF-7 Cells (PMID 24758408)
- ESR2 mutant form promotes the reaction [Estradiol results in increased cell population proliferation], in MCF-7 Cells (PMID 20219890)
- ESR2 protein affects the reaction [Estradiol results in decreased cell population proliferation], in Testis, Cell Line, Tumor (PMID 19654912)
- Estradiol affects cell population proliferation, in Cell Line, Tumor (PMID 31016752)
- [Estradiol co-treated with bisphenol A] results in increased cell population proliferation, in MCF-7 Cells (PMID 24156707)
- [Estradiol co-treated with Norethindrone Acetate] results in increased cell population proliferation, in Mammary Glands, Human, Stromal Cells (PMID 17108847)
- [Estradiol co-treated with Norethindrone Acetate] results in increased cell population proliferation, in Mammary Glands, Human, Epithelial Cells (PMID 17108847)
- Estradiol inhibits the reaction [amyloid beta-protein (1-42) results in decreased cell population proliferation], in Neurons, Cell Line, Tumor (PMID 34318539)
- Estradiol inhibits the reaction [APP protein results in decreased cell population proliferation], in Neurons, Cell Line, Tumor (PMID 34318539)
- Estradiol inhibits the reaction [Fulvestrant results in decreased cell population proliferation], in Breast, Cells, Cultured (PMID 27163517)
- Estradiol results in decreased cell population proliferation, in Aorta, Muscle, Smooth, Vascular, Cells, Cultured (PMID 12967334, 20962025)
- Estradiol results in decreased cell population proliferation, in Mammary Glands, Human, Cell Line, Tumor (PMID 6542011)
- Estradiol results in decreased cell population proliferation, in Testis, Cell Line, Tumor (PMID 19654912)
- Estradiol results in decreased cell population proliferation, in HeLa Cells (PMID 21732360)
- Estradiol results in decreased cell population proliferation, in Colon, Cell Line, Tumor (PMID 21732360)
- Estradiol results in increased cell population proliferation, in Mammary Glands, Human, Cell Line, Tumor (PMID 15465647, 17186241, 18066117)
- Estradiol results in increased cell population proliferation, in Endometrium, Cell Line, Tumor (PMID 10411295)
- Estradiol results in increased cell population proliferation, in Endometrium, Epithelial Cells (PMID 19403565)
- Estradiol results in increased cell population proliferation, in Breast, Cell Line, Tumor (PMID 10224229, 20219890, 25721606)
- Estradiol results in increased cell population proliferation, in Human Umbilical Vein Endothelial Cells, Cells, Cultured (PMID 17075048)
- Estradiol results in increased cell population proliferation, in MCF-7 Cells (PMID 10376965, 16204943, 17458902)
- Estradiol results in increased cell population proliferation, in Prostate, Epithelial Cells, Cell Line (PMID 23804311)
- Estradiol results in increased cell population proliferation, in Hep G2 Cells (PMID 26397976)
- Estradiol results in increased cell population proliferation, in Cervix Uteri, Tumor Cells, Cultured (PMID 26224478)
- Estradiol results in increased cell population proliferation, in Prostate, Cell Line, Transformed (PMID 27260121)
- Estradiol results in increased cell population proliferation, in Ovary, Epithelial Cells, Cell Line, Tumor (PMID 28811233, 33419253)
- Estradiol results in increased cell population proliferation, in Thyroid Gland, Cell Line, Tumor (PMID 28882636)
- Estradiol results in increased cell population proliferation, in Breast, Cells (PMID 27581495)
- Estradiol results in increased cell population proliferation, in Ovary, Cell Line, Tumor (PMID 30682495, 32844545, 37080528)
- Estradiol results in increased cell population proliferation, in Caco-2 Cells (PMID 32926937)
- Estradiol results in increased cell population proliferation, in Uterus, Muscle, Smooth, Cells, Cultured (PMID 33516137)
- Estradiol results in increased cell population proliferation, in Breast, Cells, Cultured (PMID 27163517)
- [Estradiol results in increased cell population proliferation] which results in increased expression of MKI67 protein, in Breast, Cells, Cultured (PMID 27163517)
- [Estradiol results in increased cell population proliferation] which results in increased expression of MKI67 protein, in Ovary, Cell Line, Tumor (PMID 37080528)
- [Fulvestrant co-treated with Estradiol] results in increased cell population proliferation, in Hep G2 Cells (PMID 26397976)
- Fulvestrant inhibits the reaction [Estradiol affects cell population proliferation], in Cell Line, Tumor (PMID 31016752)
- Fulvestrant inhibits the reaction [Estradiol results in decreased cell population proliferation], in Testis, Cell Line, Tumor (PMID 19654912)
- Fulvestrant inhibits the reaction [Estradiol results in increased cell population proliferation], in Human Umbilical Vein Endothelial Cells, Cells, Cultured (PMID 17075048)
- Fulvestrant inhibits the reaction [Estradiol results in increased cell population proliferation], in MCF-7 Cells (PMID 17458902, 23982890, 24213142)
- Fulvestrant inhibits the reaction [Estradiol results in increased cell population proliferation], in Prostate, Cell Line, Transformed (PMID 27260121)
- Fulvestrant inhibits the reaction [Estradiol results in increased cell population proliferation], in Ovary, Cell Line, Tumor (PMID 30682495)
- Fulvestrant inhibits the reaction [Estradiol results in increased cell population proliferation], in Mammary Glands, Human, Cell Line, Tumor (PMID 30817981)
- Fulvestrant promotes the reaction [2-(1H-indazol-4-yl)-6-(4-methanesulfonylpiperazin-1-ylmethyl)-4-morpholin-4-ylthieno(3,2-d)pyrimidine inhibits the reaction [Estradiol results in increased cell population proliferation]], in MCF-7 Cells (PMID 33484789)
- hydroxyflutamide inhibits the reaction [Estradiol results in increased cell population proliferation], in MCF-7 Cells (PMID 24213142)
- IFNA2 protein inhibits the reaction [Estradiol results in increased cell population proliferation], in Mammary Glands, Human, Cell Line, Tumor (PMID 2386944)
- IGF1 protein promotes the reaction [Estradiol results in increased cell population proliferation], in MCF-7 Cells (PMID 17458902)
- irilone inhibits the reaction [Estradiol results in increased cell population proliferation], in MCF-7 Cells (PMID 23982890)
- (+)-JQ1 compound inhibits the reaction [Estradiol results in increased cell population proliferation], in MCF-7 Cells (PMID 25721606)
- (+)-JQ1 compound inhibits the reaction [Estradiol results in increased cell population proliferation], in Breast, Cell Line, Tumor (PMID 25721606)
- JUN mutant form inhibits the reaction [Estradiol results in increased cell population proliferation], in MCF-7 Cells (PMID 20219890)
- Melatonin inhibits the reaction [Estradiol results in increased cell population proliferation], in Breast, Cell Line, Tumor (PMID 10224229)
- ORAI1 protein promotes the reaction [Estradiol results in increased cell population proliferation], in Ovary, Cell Line, Tumor (PMID 32844545)
- Ospemifene inhibits the reaction [Estradiol results in increased cell population proliferation], in Breast, Cells, Cultured (PMID 27163517)
- [Particulate Matter analog co-treated with Estradiol] results in decreased cell population proliferation, in MCF-7 Cells (PMID 15253042)
- perfluorooctane sulfonic acid promotes the reaction [Estradiol results in increased cell population proliferation], in Breast, Cell Line, Tumor (PMID 26234195)
- perfluorooctanoic acid promotes the reaction [Estradiol results in increased cell population proliferation], in Breast, Cell Line, Tumor (PMID 26234195)
- Plant Extracts inhibits the reaction [Estradiol results in increased cell population proliferation], in Mammary Glands, Human, Cell Line, Tumor (PMID 18066117)
- [Promegestone co-treated with Estradiol] results in decreased cell population proliferation, in Mammary Glands, Human, Cell Line (PMID 2683973)
- pyrazolanthrone inhibits the reaction [IGF1 protein promotes the reaction [Estradiol results in increased cell population proliferation]], in MCF-7 Cells (PMID 17458902)
- Quercetin inhibits the reaction [IGF1 protein promotes the reaction [Estradiol results in increased cell population proliferation]], in MCF-7 Cells (PMID 17458902)
- Raloxifene Hydrochloride inhibits the reaction [Estradiol results in increased cell population proliferation], in MCF-7 Cells (PMID 24213142)
- Raloxifene Hydrochloride inhibits the reaction [Estradiol results in increased cell population proliferation], in Breast, Cells, Cultured (PMID 27163517)
- sodium arsenite inhibits the reaction [Tamoxifen inhibits the reaction [Estradiol results in increased cell population proliferation]], in MCF-7 Cells (PMID 30664189)
- sodium arsenite promotes the reaction [Estradiol results in increased cell population proliferation], in Prostate, Epithelial Cells, Cell Line (PMID 23804311)
- sulforaphane inhibits the reaction [Estradiol results in increased cell population proliferation], in MCF-7 Cells (PMID 30684530)
- Tamoxifen inhibits the reaction [Estradiol results in increased cell population proliferation], in Mammary Glands, Human, Cell Line, Tumor (PMID 18066117)
- Tamoxifen inhibits the reaction [Estradiol results in increased cell population proliferation], in MCF-7 Cells (PMID 17458902, 24213142, 30664189)
- Tamoxifen inhibits the reaction [Estradiol results in increased cell population proliferation], in Breast, Cells, Cultured (PMID 27163517)
- Testosterone inhibits the reaction [[Norethindrone Acetate co-treated with Estradiol] results in increased cell population proliferation], in Mammary Glands, Human, Stromal Cells (PMID 17108847)
- Testosterone inhibits the reaction [[Norethindrone Acetate co-treated with Estradiol] results in increased cell population proliferation], in Mammary Glands, Human, Epithelial Cells (PMID 17108847)
- [Tetrachlorodibenzodioxin binds to and results in increased activity of AHR protein] inhibits the reaction [Estradiol results in increased cell population proliferation], in Endometrium, Cell Line, Tumor (PMID 10411295)
- [Tetrachlorodibenzodioxin co-treated with Estradiol] results in decreased cell population proliferation, in Osteoblasts, Cell Line, Tumor (PMID 17978469)
- Tetrachlorodibenzodioxin inhibits the reaction [Estradiol results in increased cell population proliferation], in Mammary Glands, Human, Cell Line, Tumor (PMID 15465647, 2278856, 8384872)
- Tetradecanoylphorbol Acetate inhibits the reaction [Estradiol results in increased cell population proliferation], in Mammary Glands, Human, Cell Line, Tumor (PMID 8384872)
- [TGFB3 protein co-treated with Estradiol] results in increased cell population proliferation, in Cervix Uteri, Tumor Cells, Cultured (PMID 26224478)
- tris(2,3-dibromopropyl)isocyanurate inhibits the reaction [Estradiol results in increased cell population proliferation], in MCF-7 Cells (PMID 29356860)
- TXNIP protein inhibits the reaction [Estradiol inhibits the reaction [amyloid beta-protein (1-42) results in decreased cell population proliferation]], in Neurons, Cell Line, Tumor (PMID 34318539)
- TXNIP protein inhibits the reaction [Estradiol inhibits the reaction [APP protein results in decreased cell population proliferation]], in Neurons, Cell Line, Tumor (PMID 34318539)
- [Vehicle Emissions analog co-treated with Estradiol] results in decreased cell population proliferation, in MCF-7 Cells (PMID 15253042)
- [FN1 protein co-treated with Estradiol] results in increased cell projection organization, in Breast, Cell Line, Tumor (PMID 25096985)
- SHC1 protein affects the reaction [[FN1 protein co-treated with Estradiol] results in increased cell projection organization], in Breast, Cell Line, Tumor (PMID 25096985)
- Estradiol affects cellular calcium ion homeostasis, in Ovary, Cell Line, Tumor, Cytosol (PMID 32844545)
- Estradiol affects cellular calcium ion homeostasis, in Neurons, Cell Line, Tumor (PMID 34748853)
- [Estradiol affects cellular calcium ion homeostasis] which results in increased abundance of Calcium, in Neurons, Cell Line, Tumor (PMID 34748853)
- [Estradiol co-treated with 4-(2-phenyl-5,7-bis(trifluoromethyl)pyrazolo(1,5-a)pyrimidin-3-yl)phenol] affects cellular calcium ion homeostasis, in Embryonic Stem Cells, Myocytes, Cardiac (PMID 34023961)
- ORAI1 protein promotes the reaction [Estradiol affects cellular calcium ion homeostasis], in Ovary, Cell Line, Tumor, Cytosol (PMID 32844545)
- 1,3-bis(4-hydroxyphenyl)-4-methyl-5-(4-(2-piperidinylethoxy)phenol)-1H-pyrazole inhibits the reaction [Estradiol results in increased cellular metabolic process], in MCF-7 Cells (PMID 29360751)
- 2-(1H-indazol-4-yl)-6-(4-methanesulfonylpiperazin-1-ylmethyl)-4-morpholin-4-ylthieno(3,2-d)pyrimidine inhibits the reaction [Estradiol results in increased cellular metabolic process], in MCF-7 Cells (PMID 33484789)
- 2-(2-amino-3-methoxyphenyl)-4H-1-benzopyran-4-one inhibits the reaction [Estradiol results in increased cellular metabolic process], in Fetus, Osteoblasts, Cell Line (PMID 22453024)
- 4-(6-bromo-1,3-benzodioxol-5-yl)-3a,4,5,9b-3H-cyclopenta(c)quinoline inhibits the reaction [Estradiol results in increased cellular metabolic process], in Uterus, Cell Line, Tumor (PMID 31468104)
- 4-(6-bromo-1,3-benzodioxol-5-yl)-3a,4,5,9b-3H-cyclopenta(c)quinoline inhibits the reaction [Estradiol results in increased cellular metabolic process], in MCF-7 Cells (PMID 29360751, 33181973)
- afimoxifene inhibits the reaction [Estradiol results in increased cellular metabolic process], in Ovary, Cell Line, Tumor (PMID 26879975)
- [alterperylenol co-treated with Estradiol] results in decreased cellular metabolic process, in Uterus, Cell Line, Tumor (PMID 39358629)
- desmethylarzoxifene inhibits the reaction [Estradiol results in increased cellular metabolic process], in Ovary, Cell Line, Tumor (PMID 26879975)
- Dronabinol inhibits the reaction [Estradiol results in increased cellular metabolic process], in MCF-7 Cells (PMID 29360751)
- [Estradiol affects cellular metabolic process] which results in increased abundance of Adenosine Triphosphate, in Prostate, Epithelial Cells, Spheroids, Cellular (PMID 34719554)
- [Estradiol co-treated with Fulvestrant] results in increased cellular metabolic process, in MCF-7 Cells (PMID 33181973)
- Estradiol inhibits the reaction [amyloid beta-protein (1-42) results in decreased cellular metabolic process], in Neurons, Cell Line, Tumor (PMID 34318539)
- Estradiol inhibits the reaction [APP protein results in decreased cellular metabolic process], in Neurons, Cell Line, Tumor (PMID 34318539)
- Estradiol inhibits the reaction [desmethylarzoxifene results in decreased cellular metabolic process], in MCF-7 Cells (PMID 15149724)
- Estradiol inhibits the reaction [LY 353381 results in decreased cellular metabolic process], in MCF-7 Cells (PMID 15149724)
- Estradiol results in decreased cellular metabolic process, in HEK293 Cells (PMID 32234386)
- Estradiol results in decreased cellular metabolic process, in Neurons, Cell Line, Tumor (PMID 34748853)
- Estradiol results in increased cellular metabolic process, in MCF-7 Cells (PMID 22476901, 29360751, 30590302)
- Estradiol results in increased cellular metabolic process, in Uterus, Cell Line, Tumor (PMID 31468104)
- Estradiol results in increased cellular metabolic process, in Ovary, Cell Line, Tumor (PMID 26879975, 32844545, 37080528)
- Estradiol results in increased cellular metabolic process, in Prostate, Epithelial Cells, Spheroids, Cellular (PMID 34719554)
- Estradiol results in increased cellular metabolic process, in Fetus, Osteoblasts, Cell Line (PMID 22453024)
- Fulvestrant inhibits the reaction [Estradiol results in increased cellular metabolic process], in MCF-7 Cells (PMID 29360751, 33484789)
- Fulvestrant promotes the reaction [2-(1H-indazol-4-yl)-6-(4-methanesulfonylpiperazin-1-ylmethyl)-4-morpholin-4-ylthieno(3,2-d)pyrimidine inhibits the reaction [Estradiol results in increased cellular metabolic process]], in MCF-7 Cells (PMID 33484789)
- GPER1 protein affects the reaction [Estradiol results in increased cellular metabolic process], in Uterus, Cell Line, Tumor (PMID 31468104)
- GPER1 protein affects the reaction [Estradiol results in increased cellular metabolic process], in Fetus, Osteoblasts, Cell Line (PMID 22453024)
- ORAI1 protein promotes the reaction [Estradiol results in increased cellular metabolic process], in Ovary, Cell Line, Tumor (PMID 32844545)
- Raloxifene Hydrochloride inhibits the reaction [Estradiol results in increased cellular metabolic process], in Ovary, Cell Line, Tumor (PMID 26879975)
